Roc1a, CG16982 gene product from transcript CG16982-RC (Drosophila melanogaster)

Lipid-related gene in the LIPID MAPS Proteome Database (LMP009167). Gene ID 31014. UniProt X2JA05, Q9W5E1.

Synonyms: anon-EST:Posey65; BEST:CK01110; CG16982; CK01110; Dmel\CG16982; dRbx1; dRoc1; dRoc1a; EG:115C2.11; Rbx1; Rbx1/Roc; ROC1; Roc1alpha
Map Location: 1B13-1B13
Function: Component of the SCF (SKP1-CUL1-F-box protein) E3 ubiquitin ligase complex, which mediates the ubiquitination and subsequent proteasomal degradation of target proteins. Through the RING-type zinc finger, seems to recruit the E2 ubiquitination enzyme to the complex and brings it into close proximity to the substrate. Required for the specific SCF-dependent proteolysis of CI, but not that of ARM, suggesting that it also participates in the selection of substrates inside the SCF complex. {ECO:0000269 PubMed:12062088}.
Pathway: Protein modification; protein ubiquitination.
Similarity: Belongs to the RING-box family. {ECO:0000305}.
Similarity: Contains 1 RING-type zinc finger. {ECO:0000255 PROSITE-ProRule:PRU00175}.
Subcellular Location: Cytoplasm. Nucleus.
Subunit: Part of a SCF complex consisting of Skpa (SKP1), Lin19 (CUL1), Roc1A and F-box protein Slmb. Interacts directly with Lin19 and Slmb. {ECO:0000269 PubMed:11500045}.
Tissue Specificity: Widely expressed. Expressed in embryonic, larval and adult tissues. {ECO:0000269 PubMed:12062088}.
KEGG pathways: Cul3-SPOP complex; ECV complex; Nucleotide excision repair; Protein processing in endoplasmic reticulum; SCF-BTRC complex; SCF-FBW7 complex; SCF-SKP2 complex; TGF-beta signaling pathway; Ubiquitin mediated proteolysis; Wnt signaling pathway
Reactome pathways: AMER1 mutants destabilize the destruction complex; APC truncation mutants are not K63 polyubiquitinated; APC truncation mutants have impaired AXIN binding; AXIN missense mutants destabilize the destruction complex; AXIN mutants destabilize the destruction complex, activating WNT signaling; Cellular responses to stress; Cellular response to hypoxia; Constitutive Signaling by NOTCH1 HD+PEST Domain Mutants; Constitutive Signaling by NOTCH1 PEST Domain Mutants; Cytokine Signaling in Immune system; Degradation of beta-catenin by the destruction complex; degradation of DVL; deletions in the AMER1 gene destabilize the destruction complex; deletions in the AXIN genes in hepatocellular carcinoma result in elevated WNT signaling; Disease; FBXW7 Mutants and NOTCH1 in Cancer; Immune System; Interleukin-1 signaling; Loss of Function of FBXW7 in Cancer and NOTCH1 Signaling; misspliced GSK3beta mutants stabilize beta-catenin; misspliced LRP5 mutants have enhanced beta-catenin-dependent signaling; NOTCH1 Intracellular Domain Regulates Transcription; Oxygen-dependent proline hydroxylation of Hypoxia-inducible Factor Alpha; phosphorylation site mutants of CTNNB1 are not targeted to the proteasome by the destruction complex; Regulation of Hypoxia-inducible Factor (HIF) by oxygen; RNF mutants show enhanced WNT signaling and proliferation; S33 mutants of beta-catenin aren't phosphorylated; S37 mutants of beta-catenin aren't phosphorylated; S45 mutants of beta-catenin aren't phosphorylated; Signaling by Interleukins; Signaling by NOTCH; Signaling by NOTCH1; Signaling by NOTCH1 HD Domain Mutants in Cancer; Signaling by NOTCH1 HD+PEST Domain Mutants in Cancer; Signaling by NOTCH1 in Cancer; Signaling by NOTCH1 PEST Domain Mutants in Cancer; Signaling by NOTCH1 t(7;9)(NOTCH1:M1580_K2555) Translocation Mutant; Signaling by Wnt; Signaling by WNT in cancer; Signal Transduction; T41 mutants of beta-catenin aren't phosphorylated; TCF7L2 mutants don't bind CTBP; TCF dependent signaling in response to WNT; truncated APC mutants destabilize the destruction complex; truncations of AMER1 destabilize the destruction complex; XAV939 inhibits tankyrase, stabilizing AXIN
GO function: ubiquitin-protein transferase activity (IDA); zinc ion binding (NAS)
GO process: cell proliferation (IMP); lipid storage (IDA); negative regulation of Wnt signaling pathway (IMP); neurogenesis (IMP); neuron remodeling (IMP); protein ubiquitination (IDA); proteolysis (IMP); smoothened signaling pathway (NAS)
GO component: cytoplasm (IEA); nucleus (IDA); SCF ubiquitin ligase complex (IDA)
Domains: Zinc finger, RING-H2-type; Zinc finger, RING-type; Zinc finger, RING/FYVE/PHD-type